'de novo' XMP biosynthetic process (Mouse)
GO-CAM causal activity model. Organism: Mus musculus.
Sourced from:gomodel:R-HSA-73817
Gene products: Adsl, Atic, Gart, Impdh1, Impdh2, Paics, Pfas, Ppat

Steps, upstream to downstream:
1. amidophosphoribosyltransferase activity, enabled by Ppat [direct assay: PMID 6327016]
   part of: 'de novo' XMP biosynthetic process [PMID 6327016]
   provides input for step 2 (Gart phosphoribosylamine-glycine ligase activity) [direct assay, sequence orthology: MGI:MGI:4417868, PMID 6327016]
2. phosphoribosylamine-glycine ligase activity, enabled by Gart [direct assay: PMID 8299947]
   occurs in: cytosol [PMID 8299947]
   part of: 'de novo' XMP biosynthetic process [PMID 8299947]
   provides input for step 3 (Gart phosphoribosylglycinamide formyltransferase activity) [direct assay, sequence orthology: MGI:MGI:4417868, PMID 2183217, PMID 8299947]
3. phosphoribosylglycinamide formyltransferase activity, enabled by Gart [sequence orthology: PMID 2183217]
   occurs in: cytosol [PMID 8299947]
   part of: 'de novo' XMP biosynthetic process [PMID 2183217]
   provides input for step 4 (Pfas phosphoribosylformylglycinamidine synthase activity) [sequence orthology: PMID 27590927]
4. phosphoribosylformylglycinamidine synthase activity, enabled by Pfas [sequence orthology: PMID 27590927]
   part of: 'de novo' XMP biosynthetic process [PMID 27590927]
   provides input for step 5 (Gart phosphoribosylformylglycinamidine cyclo-ligase activity) [sequence orthology: MGI:MGI:4417868, PMID 2183217, PMID 27590927]
5. phosphoribosylformylglycinamidine cyclo-ligase activity, enabled by Gart [sequence orthology: PMID 2183217]
   occurs in: cytosol [PMID 2183217]
   part of: 'de novo' XMP biosynthetic process [PMID 2183217]
   provides input for step 6 (Paics phosphoribosylaminoimidazole carboxylase activity) [sequence orthology: MGI:MGI:4417868, PMID 2183217, PMID 27590927]
6. phosphoribosylaminoimidazole carboxylase activity, enabled by Paics [sequence orthology: PMID 27590927]
   part of: 'de novo' XMP biosynthetic process [PMID 27590927]
   provides input for step 7 (Paics phosphoribosylaminoimidazolesuccinocarboxamide synthase activity) [sequence orthology: PMID 27590927]
7. phosphoribosylaminoimidazolesuccinocarboxamide synthase activity, enabled by Paics [sequence orthology: PMID 27590927]
   part of: 'de novo' XMP biosynthetic process [PMID 27590927]
   provides input for step 8 (Adsl (S)-2-(5-amino-1-(5-phospho-D-ribosyl)imidazole-4-carboxamido) succinate lyase (fumarate-forming) activity) [mutant phenotype, sequence orthology: PMID 27590927, PMID 6480832]
8. (S)-2-(5-amino-1-(5-phospho-D-ribosyl)imidazole-4-carboxamido) succinate lyase (fumarate-forming) activity, enabled by Adsl [mutant phenotype: PMID 6480832]
   part of: 'de novo' XMP biosynthetic process [PMID 6480832]
   provides input for step 9 (Atic phosphoribosylaminoimidazolecarboxamide formyltransferase activity) [mutant phenotype, sequence orthology: PMID 26144885, PMID 27590927, PMID 6480832]
9. phosphoribosylaminoimidazolecarboxamide formyltransferase activity, enabled by Atic [mutant phenotype: PMID 26144885]
   part of: 'de novo' XMP biosynthetic process [PMID 26144885]
   provides input for step 10 (Atic IMP cyclohydrolase activity) [mutant phenotype, sequence orthology: PMID 26144885, PMID 26588576]
10. IMP cyclohydrolase activity, enabled by Atic [sequence orthology: PMID 26588576]
   part of: 'de novo' XMP biosynthetic process [PMID 26588576]
   provides input for step 12 (Impdh1 IMP dehydrogenase activity) [direct assay, sequence orthology: PMID 26588576, PMID 31838626]; step 11 (Impdh2 IMP dehydrogenase activity) [direct assay, mutant phenotype: PMID 12944494, PMID 1671845]
11. IMP dehydrogenase activity, enabled by Impdh2 [direct assay, mutant phenotype: PMID 12944494, PMID 1671845]
   part of: 'de novo' XMP biosynthetic process [PMID 12944494]
12. IMP dehydrogenase activity, enabled by Impdh1 [direct assay: PMID 31838626]
   part of: 'de novo' XMP biosynthetic process [PMID 12944494]